Acetyl-CoA biosynthesis in Clavibacter sepedonicus (Clavibacter michiganensis subsp. sepedonicus)

Class: Metabolic intermediate biosynthesis

Sub-pathway: acetyl-CoA from acetate
Step 1 of 2: Acetate kinase, gene ackA (CMS0154), UniProt B0RIG4, EC 2.7.2.1
  acetate + ATP = acetyl phosphate + ADP [RHEA:11352]
  Cofactors: Mg(2+), Mn(2+)
  Location: Cytoplasm
  Function: Catalyzes the formation of acetyl phosphate from acetate and ATP. Can also catalyze the reverse reaction.
  Evidence for the pathway: by sequence model
